Pathway figure: Powerful gene network enrichment analysis and its application to severe COVID-19 gene network
Paper: Powerful gene network enrichment analysis and its application to severe COVID-19 gene network. Heewon Park, et al. Brief Bioinform. 2025 Nov;26(6). PMC13223599, F6
Automatic matches of the figure's words to Homo sapiens gene names (unchecked): RPL31, RPL15, RPSA, HP, RPS14, RPL23, RPL32, RPL37, IFNAR1, PIK3CA, NFKB1, RELA, IRF3, PRKCB, TLR4, IKBKB, IRAK4, IL12A, FOS, TYK2, TRAF3, MAPK1, TBK1, TLR7, TNF, MYD88, JUN, ADAR, STAT2, STAT1, JAK1, RIGI, PRKCG, MARK1, TLR3, TLR2, CSF2, AN

Caption: Common molecular interplays between gene networks significantly enriched in viral infection pathways with the COVID-19 pathway, where edge color indicates positive (blue) and negative (ref) effects, thickness represents the strength of the edge, and arrows (/documentclass[12pt]{minimal} /usepackage{amsmath} /usepackage{wasysym} /usepackage{amsfonts} /usepackage{amssymb} /usepackage{amsbsy} /usepackage{upgreek} /usepackage{mathrsfs} /setlength{/oddsidemargin}{-69pt} /begin{document} $/Box $/end{document}/documentclass[12pt]{minimal} /usepackage{amsmath} /usepackage{wasysym} /usepackage{amsfonts} /usepackage{amssymb} /usepackage{amsbsy} /usepackage{upgreek} /usepackage{mathrsfs} /setlength{/oddsidemargin}{-69pt} /begin{document} $/rightarrow $/end{document}/documentclass[12pt]{minimal} /usepackage{amsmath} /usepackage{wasysym} /usepackage{amsfonts} /usepackage{amssymb} /usepackage{amsbsy} /usepackage{upgreek} /usepackage{mathrsfs} /setlength{/oddsidemargin}{-69pt} /begin{document} $/triangle $/end{document}) indicate that gene /documentclass[12pt]{minimal} /usepackage{amsmath} /usepackage{wasysym} /usepackage{amsfonts} /usepackage{amssymb} /usepackage{amsbsy} /usepackage{upgreek} /usepackage{mathrsfs} /setlength{/oddsidemargin}{-69pt} /begin{document} $/Box $/end{document} regulates gene /documentclass[12pt]{minimal} /usepackage{amsmath} /usepackage{wasysym} /usepackage{amsfonts} /usepackage{amssymb} /usepackage{amsbsy} /usepackage{upgreek} /usepackage{mathrsfs} /setlength{/oddsidemargin}{-69pt} /begin{document} $/triangle $/end{document}
